Complex: Ets2-Smarca4-Smarcb1-Smarce1 complex
Species: Mus musculus
Database: CORUM
Functions: negative regulation of transcription, DNA-templated
Cell line: NIH 3T3 cells
Purification: coimmunoprecipitation
Reference: PMID 12637547

Subunits (4):
- Smarce1 (SWI/SNF related BAF chromatin remodeling complex subunit E1): SWI/SNF-related matrix-associated actin-dependent regulator of chromatin subfamily E member 1
- Ets2 (Ets proto-oncogene 2, transcription factor): Protein C-ets-2
- Smarca4 (SWI/SNF related, matrix associated, actin dependent regulator of chromatin, subfamily a, member 4): Brg1 protein
- Smarcb1 (SWI/SNF related BAF chromatin remodeling complex subunit B1): SWI/SNF-related matrix-associated actin-dependent regulator of chromatin subfamily B member 1
